Caption: Ischemia/reperfusion (IS/RP) induces MKP-3 expression, leading to inactivation of ERK1/2 and recruitment of HDAC1 to the eNOS promoter, thus attenuation of eNOS expression and NO formation. Furthermore, SalA inhibits induced MKP-3 expression, protecting endothelial cells against impaired eNOS expression and NO formation in response to IS/RP injury.
Paper: Ischemia/Reperfusion-Induced MKP-3 Impairs Endothelial NO Formation via Inactivation of ERK1/2 Pathway. Dan Yang, et al. PLoS One. 2012;7(7):e42076. PMC3407110, Figure 8
Pathway figure: Ischemia/Reperfusion-Induced MKP-3 Impairs Endothelial NO Formation via Inactivation of ERK1/2 Pathway
